Relations of Homo sapiens CERS4 in PhosphoSitePlus, through Pathway Commons

CERS4 has its phosphorylation controlled by CSNK2A1 [PMID 21983960, 22496350, 22617229, 25850435, 26887952, 27251275].